EC 5.3.1.3: D-arabinose isomerase (BRENDA)
Reaction: D-arabinose = D-ribulose
Class: Isomerases > Intramolecular oxidoreductases > Interconverting aldoses and ketoses, and related compounds
Synonyms: D-AI, D-arabinose aldose-ketose-isomerase, D-Arabinose isomerase, D-arabinose ketol-isomerase, D-Arabinose(L-fucose) isomerase, EC 5.1.3.25, Isomerase, arabinose, L-Fucose isomerase
BRENDA pathways: degradation of hexoses; degradation of pentoses
KEGG pathways: Fructose and mannose metabolism; Microbial metabolism in diverse environments; Pentose and glucuronate interconversions
MetaCyc pathways: D-arabinose degradation I; D-arabinose degradation II; L-fucose degradation I; L-lyxose degradation

Protein:
- Escherichia coli, Klebsiella pneumoniae, Klebsiella pneumoniae PRL-R3, Escherichia coli B/r, Klebsiella pneumoniae M-7, Salmonella enterica subsp. enterica serovar Typhimurium, Aeribacillus pallidus, Aeribacillus pallidus 14A [Garcia-Junceda 1995, Mortlock 1966, Oliver 1969, Boulter 1973, Izumori 1974, Yamanaka 1975, Yamanaka 1976, Old 1977, Izumori 1979, Seemann 1997, LeBlanc D.J.; Mortlock 1971, Lu 1989, Chen 1987, Takeda 2008]
- 40bXX; Klebsiella pneumoniae, Klebsiella pneumoniae 40bXX [Menavuvu 2006]
- mutants which are capable of utilizing D-arabinose as a sole source of carbon and energy for growth; Klebsiella pneumoniae [Oliver 1971b]
- wild type and mutant strains which constitutively synthesize the enzyme; Escherichia coli [Bartkus 1986]
- wild type enzyme and constitutive mutants; Klebsiella pneumoniae, Klebsiella pneumoniae W70 [Martin 1976]
- wild type strain PRL-R3 and two constitutive mutants, 502 and 510; Klebsiella pneumoniae [Oliver 1971a]
- dai (C0SSE7); Aeribacillus pallidus [Takeda 2010]
- fucI (A4XJ56); Caldicellulosiruptor saccharolyticus [Ju 2010]

Reaction and mechanism:
- D-Arabinose = D-ribulose (protein environment suggests strongly that the reaction belongs to the ene-diol type); Escherichia coli [Seemann 1997]

Natural substrates and products:
- D-altrose -> D-psicose; Aeribacillus pallidus, Caldicellulosiruptor saccharolyticus [Takeda 2010, Ju 2010]
- D-Arabinose -> ? (L-fuculose 1-phosphate is the inducer); Escherichia coli [Bartkus 1986]
- D-Arabinose -> ? (deficiency of the enzyme results in loss of activity to utilize D-arabinose); Escherichia coli [LeBlanc D.J.; Mortlock 1971]
- D-Arabinose -> ? (the enzyme catalyzes the first reaction in the degradation of D-arabinose); Klebsiella pneumoniae [Oliver 1971b]
- D-arabinose -> D-ribulose; Aeribacillus pallidus, Caldicellulosiruptor saccharolyticus [Takeda 2010, Ju 2010]
- L-Fucose -> ? (L-fucose catabolic enzyme); Klebsiella pneumoniae, Klebsiella pneumoniae W70 [Martin 1976]
- L-Fucose -> ? (enzyme of the metabolic pathway of L-fucose); Escherichia coli [Garcia-Junceda 1995, LeBlanc D.J.; Mortlock 1971]
- L-galactose -> L-tagatose; Caldicellulosiruptor saccharolyticus [Ju 2010]

Substrates and products:
- D-altrose -> D-psicose; Aeribacillus pallidus, Aeribacillus pallidus 14A [Takeda 2008]
- D-altrose <=> D-psicose; Klebsiella pneumoniae [Menavuvu 2006]
- D-arabinose -> D-ribulose; Klebsiella pneumoniae, Klebsiella pneumoniae PRL-R3, Escherichia coli, Escherichia coli B/r, Aeribacillus pallidus, Aeribacillus pallidus 14A [Mortlock 1966, Oliver 1969, Oliver 1971a, Oliver 1971b, Boulter 1973, Bartkus 1986, LeBlanc D.J.; Mortlock 1971, Takeda 2008]
- D-arabinose <=> D-ribulose; Klebsiella pneumoniae, Klebsiella pneumoniae 40bXX [Menavuvu 2006]
- D-galactose <=> D-tagatose; Klebsiella pneumoniae [Menavuvu 2006]
- D-Lyxose <=> D-Xylulose; Klebsiella pneumoniae, Klebsiella pneumoniae 40bXX [Menavuvu 2006]
- D-Mannose <=> D-Fructose; Klebsiella pneumoniae, Klebsiella pneumoniae 40bXX [Menavuvu 2006]
- D-Xylose <=> D-Xylulose; Klebsiella pneumoniae [Menavuvu 2006]
- L-Fucose -> L-Fuculose; Escherichia coli, Klebsiella pneumoniae, Escherichia coli B/r, Klebsiella pneumoniae M-7, Salmonella enterica subsp. enterica serovar Typhimurium, Klebsiella pneumoniae W70, Aeribacillus pallidus, Aeribacillus pallidus 14A [Garcia-Junceda 1995, Mortlock 1966, Boulter 1973, Izumori 1974, Old 1977, LeBlanc D.J.; Mortlock 1971, Martin 1976, Takeda 2008]
- L-Fucose <=> L-Fuculose; Klebsiella pneumoniae [Menavuvu 2006]
- L-galactose -> L-tagatose; Aeribacillus pallidus, Aeribacillus pallidus 14A [Takeda 2008]
- L-galactose <=> L-tagatose; Klebsiella pneumoniae [Menavuvu 2006]
- L-glucose <=> L-fructose; Klebsiella pneumoniae [Menavuvu 2006]
- L-lyxose <=> L-xylulose; Klebsiella pneumoniae, Klebsiella pneumoniae 40bXX [Menavuvu 2006]
- L-ribose <=> L-ribulose; Klebsiella pneumoniae [Menavuvu 2006]
- L-Xylose -> L-Xylulose; Klebsiella pneumoniae, Klebsiella pneumoniae PRL-R3, Aeribacillus pallidus, Aeribacillus pallidus 14A [Mortlock 1966, Takeda 2008]
- L-Xylose <=> L-Xylulose; Klebsiella pneumoniae, Klebsiella pneumoniae 40bXX [Menavuvu 2006]

Metals and ions:
- Co2+ (stimulates); Escherichia coli [Boulter 1973]
- Mn2+; Aeribacillus pallidus, Caldicellulosiruptor saccharolyticus [Takeda 2010, Ju 2010]
- Mn2+ (required); Klebsiella pneumoniae [Mortlock 1966, Yamanaka 1975]
- Mn2+ (stimulates); Escherichia coli [Boulter 1973]

Inhibitors (-):
- 2-amino-2-methyl-1,3-propanediol; Klebsiella pneumoniae [Yamanaka 1975, Yamanaka 1976]
- Cd2+; Escherichia coli [Boulter 1973]
- D-arabitol; Klebsiella pneumoniae [Izumori 1974, Yamanaka 1975]
- dithioerythritol; Klebsiella pneumoniae [Oliver 1969]
- dithiothreitol (competitive); Klebsiella pneumoniae [Oliver 1969]
- Dulcitol; Escherichia coli [Boulter 1973]
- EDTA plus L-His; Klebsiella pneumoniae [Izumori 1979]
- His L-His: activates in presence of Mn2+, strong noncompetitive inhibition without metal ion or in presence of Mg2+, Sr2+, Ca2+, Na+ or K+. D-His has almost the same effect as L-His; Klebsiella pneumoniae [Izumori 1979]
- L-arabitol; Escherichia coli, Klebsiella pneumoniae [Boulter 1973, Izumori 1974]
- L-fucitol; Aeribacillus pallidus [Takeda 2010]
- ribitol; Klebsiella pneumoniae, Escherichia coli [Oliver 1969, Boulter 1973, Izumori 1974, Yamanaka 1975]
- sorbitol; Escherichia coli [Boulter 1973]
- tert-Butylamine weak; Klebsiella pneumoniae [Yamanaka 1976]
- Tris; Klebsiella pneumoniae [Yamanaka 1975, Yamanaka 1976]
- xylitol; Klebsiella pneumoniae [Izumori 1974, Yamanaka 1975]

KM:
- 140 mM for D-arabinose (wild type strain PRL-R3); Klebsiella pneumoniae [Oliver 1971a]
- 152 mM for D-arabinose; Caldicellulosiruptor saccharolyticus [Ju 2010]
- 160 mM for D-arabinose (D-arabinose); Klebsiella pneumoniae [Izumori 1974, Yamanaka 1975]
- 160 mM for D-arabinose (constitutive mutant 502); Klebsiella pneumoniae [Oliver 1971a]
- 170 mM for D-arabinose (E. coli B/r); Escherichia coli [Boulter 1973]
- 220 mM for D-arabinose; Klebsiella pneumoniae [Mortlock 1966]
- 280 mM for D-arabinose (E. coli K-12); Escherichia coli [Boulter 1973]
- 35 mM for L-fucose (constitutive mutant 531); Klebsiella pneumoniae [Oliver 1971a]
- 42 mM for L-fucose (E. coli B/r); Escherichia coli [Boulter 1973]
- 45 mM for L-fucose (E. coli K-12); Escherichia coli [Boulter 1973]
- 50 mM for L-fucose (constitutive mutant 502); Klebsiella pneumoniae [Oliver 1971a]
- 51 mM for L-fucose; Klebsiella pneumoniae [Izumori 1974, Yamanaka 1975]
- 55 mM for L-fucose (wild type strain PRL-R3); Klebsiella pneumoniae [Oliver 1971a]
- 61 mM for D-altrose; Caldicellulosiruptor saccharolyticus [Ju 2010]
- 98 mM for D-arabinose (constitutive mutant 531); Klebsiella pneumoniae [Oliver 1971a]

kcat:
- 0.0287 s-1 for D-altrose; Caldicellulosiruptor saccharolyticus [Ju 2010]
- 0.1823 s-1 for D-arabinose; Caldicellulosiruptor saccharolyticus [Ju 2010]

Specific activity:
- 0.73 µmol/min/mg (after purification, L-galactose as substrate); Klebsiella pneumoniae [Menavuvu 2006]
- 1 µmol/min/mg (after purification, D-altrose as substrate); Klebsiella pneumoniae [Menavuvu 2006]
- 1 µmol/min/mg (after purification, D-xylose as substrate); Klebsiella pneumoniae [Menavuvu 2006]
- 1 µmol/min/mg (after purification, L-ribose as substrate); Klebsiella pneumoniae [Menavuvu 2006]
- 1.3 µmol/min/mg (after purification, D-galactose as substrate); Klebsiella pneumoniae [Menavuvu 2006]
- 1.3 µmol/min/mg (after purification, D-lyxose as substrate); Klebsiella pneumoniae [Menavuvu 2006]
- 1.9 µmol/min/mg (after purification, L-glucose as substrate); Klebsiella pneumoniae [Menavuvu 2006]
- 15 µmol/min/mg (substrate D-altrose); Caldicellulosiruptor saccharolyticus [Ju 2010]
- 2 µmol/min/mg (substrate L-galactose); Caldicellulosiruptor saccharolyticus [Ju 2010]
- 2.7 µmol/min/mg (after purification, L-lyxose as substrate); Klebsiella pneumoniae [Menavuvu 2006]
- 2.8 µmol/min/mg (after purification, D-mannose as substrate); Klebsiella pneumoniae [Menavuvu 2006]
- 25.1 µmol/min/mg (D-arabinose, constitutive mutant 502); Klebsiella pneumoniae [Oliver 1971a]
- 3-8 µmol/min/mg (after purification, L-fucose as substrate); Klebsiella pneumoniae [Menavuvu 2006]
- 36.5 µmol/min/mg (after purification, D-arabinose as substrate); Klebsiella pneumoniae [Menavuvu 2006]
- 4.7 µmol/min/mg (after purification, L-xylose as substrate); Klebsiella pneumoniae [Menavuvu 2006]
- 43.5 µmol/min/mg (L-fucose, constitutuve mutant 502); Klebsiella pneumoniae [Oliver 1971a]
- 6 µmol/min/mg; Klebsiella pneumoniae [Yamanaka 1975]
- 62 µmol/min/mg (substrate D-arabinose); Caldicellulosiruptor saccharolyticus [Ju 2010]
- 63.3 µmol/min/mg (Escherichia coli K-12); Escherichia coli [Boulter 1973]
- 63.7 µmol/min/mg (Escherichia coli B/r); Escherichia coli [Boulter 1973]

Source tissue:
- culture condition:arabinose-grown cell; Klebsiella pneumoniae [Izumori 1974]
- culture condition:arabinose-grown cell (L-fucose induced culture of strain K-12 and D-arabinose-induced culture of strain B/r); Escherichia coli [Boulter 1973]
- culture condition:D-arabinose-induced cell (strain B/r); Escherichia coli [Boulter 1973]
- culture condition:L-fucose-induced cell (strain K-12); Escherichia coli [Boulter 1973]

Subunits:
- hexamer (6 * 64976, crystallographic data); Escherichia coli [Seemann 1997]
- hexamer (x-ray crystallography); Aeribacillus pallidus [Takeda 2008]
- homohexamer; Aeribacillus pallidus [Takeda 2010]
- homotrimer (3 * 68000 Da); Caldicellulosiruptor saccharolyticus [Ju 2010]
- tetramer (4 * 84600, Escherichia coli B/r, high speed sedimentation of enzyme dissociated into subunits by protonation at pH 2 or dialysis against buffer containing 8 M urea); Escherichia coli [Boulter 1973]
- tetramer (4 * 90900, Escherichia coli K-12, high speed sedimentation of enzyme dissociated into subunits by protonation at pH 2 or dialysis against buffer containing 8 M urea); Escherichia coli [Boulter 1973]

Molecular weight:
- 204000 Da (homotrimer, determined by gel filtration); Caldicellulosiruptor saccharolyticus [Ju 2010]
- 250000 Da (gel filtration); Klebsiella pneumoniae [Izumori 1974, Yamanaka 1975]
- 342000 Da (strain B/r, high-speed equilibrium sedimentation); Escherichia coli [Boulter 1973]
- 355000 Da (strain K-12, high-speed equilibrium sedimentation); Escherichia coli [Boulter 1973]
- 390000 Da; Escherichia coli [Seemann 1997]
- 60000 Da (SDS-PAGE); Klebsiella pneumoniae [Menavuvu 2006]
- 64976 Da (6 * 64976, crystallographic data); Escherichia coli [Seemann 1997]
- 67000 Da (SDS-PAGE); Aeribacillus pallidus [Takeda 2008]
- 68000 Da (determined by SDS-PAGE); Caldicellulosiruptor saccharolyticus [Ju 2010]
- 68110 Da (theoretical); Caldicellulosiruptor saccharolyticus [Ju 2010]
- 84600 Da (4 * 84600, Escherichia coli B/r, high speed sedimentation of enzyme dissociated into subunits by protonation at pH 2 or dialysis against buffer containing 8 M urea); Escherichia coli [Boulter 1973]
- 90900 Da (4 * 90900, Escherichia coli K-12, high speed sedimentation of enzyme dissociated into subunits by protonation at pH 2 or dialysis against buffer containing 8 M urea); Escherichia coli [Boulter 1973]

pH optimum:
- 7; Klebsiella pneumoniae [Mortlock 1966]
- 8-10; Escherichia coli, Klebsiella pneumoniae [Boulter 1973, Yamanaka 1975]
- 9; Klebsiella pneumoniae [Menavuvu 2006]
- 9.3 (D-arabinose); Klebsiella pneumoniae [Izumori 1974]
- 9.3 (L-fucose); Klebsiella pneumoniae [Izumori 1974]

pH range:
- 7-10 (7.0: sharp decrease in activity below, 8.0-10.0: maximal activity); Escherichia coli [Boulter 1973]

Temperature optimum:
- 40 °C; Klebsiella pneumoniae [Menavuvu 2006]

pH stability:
- 9; Klebsiella pneumoniae [Menavuvu 2006]

Thermal stability:
- 55 °C (about 40% loss of activity after 10 min without dithiothreitol, stable in presence of dithiothreitol); Klebsiella pneumoniae [Mortlock 1966]

Stability:
- dithiothreitol protects from thermal inactivation at 55 C; Klebsiella pneumoniae [Oliver 1971a]

Storage:
- 2°C, crystalline enzyme is stable as a sediment in polyethylene glycol solution for at least 1 month; Klebsiella pneumoniae [Yamanaka 1975]
- stable for more than 1 month in 50 mM Tris-HCl buffer at pH 7.5 containing 1 mM MnCl2 and mercaptoethanol; Klebsiella pneumoniae [Yamanaka 1975]

Crystal structure:
- sitting drop vapour diffusion method, with 100 mM citrate buffer (final pH 6.0) and 20% (w/v) PEG 3000; Aeribacillus pallidus [Takeda 2008]
- three X-ray structures of D-arabinose isomerase in complexes with 2-methyl-2,4-pentadiol, glycerol and L-fucitol are determined at resolutions of 1.77, 1.60 and 2.60 A, respectively; Aeribacillus pallidus [Takeda 2010]

Cloning:
- expressed in Escherichia coli strain JM109; Aeribacillus pallidus [Takeda 2008]
- for over-expression in Escherichia coli JM109 cells; Aeribacillus pallidus [Takeda 2010]
- into the vector pGEM-T Easy, and subsequently into the vector pET15b for expression in Escherichia coli ER2566 cells; Caldicellulosiruptor saccharolyticus [Ju 2010]
- nucleotide sequence of the gene fucI; Escherichia coli [Lu 1989]
- organization of the fuc regulon specifying L-fucose dissimilation as determined by gene cloning; Escherichia coli [Chen 1987]
- overexpression in Escherichia coli; Escherichia coli [Seemann 1997]

Purification:
- of the wild type protein by Q-sepharose HP and Phenyl-sepharose column chromatography; Klebsiella pneumoniae [Menavuvu 2006]
- on a His-Trap HP column; Caldicellulosiruptor saccharolyticus [Ju 2010]
- Q Sepharose column chromatography, Resource PHE column chromatography, and Resource Q column chromatography; Aeribacillus pallidus [Takeda 2008]
- using an anion-exchange column, Q Sepharose high performance, a hydrophobic interaction column, RESOURCE PHE, and an anion-exchange column, RESOURCE Q; Aeribacillus pallidus [Takeda 2010]

Names used:
- D-AI; Aeribacillus pallidus [Takeda 2008]
- D-arabinose aldose-ketose-isomerase; Klebsiella pneumoniae [Menavuvu 2006]
- D-Arabinose isomerase; Aeribacillus pallidus [Takeda 2008]
- D-Arabinose isomerase (D-AI); Klebsiella pneumoniae [Menavuvu 2006]
- D-Arabinose isomerase (L-fucose isomerase, bifunctional enzyme); Aeribacillus pallidus, Caldicellulosiruptor saccharolyticus [Takeda 2010, Ju 2010]

References:
[Garcia-Junceda 1995] Garcia-Junceda, E.; Shen, G.J.; Alajarin, R.; Wong, C.H. Cloning and overexpression of rhamnose isomerase and fucose isomerase (1995), Bioorg. Med. Chem., 3, 1349-1355.
[Mortlock 1966] Mortlock, R.P. D-Arabinose isomerase (1966), Methods Enzymol., 9, 583-585.
[Oliver 1969] Oliver, E.J.; Mortlock, R.P. Competitive inhibition of an L-fucose isomerase activity by dithiothreitol (1969), Biochem. Biophys. Res. Commun., 36, 24-29.
[Oliver 1971a] Oliver, E.J.; Mortlock, R.P. Metabolism of D-arabinose by Aerobaceter aerogenes: Purification of the isomerase (1971), J. Bacteriol., 108, 293-299.
[Oliver 1971b] Oliver, E.J.; Mortlock, R.P. Growth of Aerobacter aerogenes on D-arabinose: origin of the enzyme activities (1971), J. Bacteriol., 108, 287-292.
[Boulter 1973] Boulter, J.R.; Gielow, W.O. Properties of D-arabinose isomerase purified from two strains of Escherichia coli (1973), J. Bacteriol., 113, 687-696.
[Izumori 1974] Izumori, K.; Yamanaka, K. Purification and crystallization of D-arabinose (L-fucose) isomerase from Aerobacter aerogenes by polyethylene glycol (1974), Agric. Biol. Chem., 38, 267-273.
[Yamanaka 1975] Yamanaka, K.; Izumori, K. D-Arabinose (L-fucose) isomerase from Aerobacter aerogenes (1975), Methods Enzymol., 41B, 462-465.
[Yamanaka 1976] Yamanaka, K.; Izumori, K. Inhibition of D-arabinose (L-fucose) isomerase activity by Tris and its analogues (1976), Agric. Biol. Chem., 40, 439-440.
[Old 1977] Old, D.C.; Mortlock, R.P. The metabolism of D-arabinose by Salmonella typhimurium (1977), J. Gen. Microbiol., 101, 341-344.
[Izumori 1979] Izumori, K.; Yamanaka, K. Activation and inhibition of D-arabinose isomerase of Klebsiella aerogenes by L-histidine (1979), Agric. Biol. Chem., 43, 1993-1994.
[Bartkus 1986] Bartkus, J.M.; Mortlock, R.P. Isolation of a mutation resulting in constitutive synthesis of L-fucose catabolic enzymes (1986), J. Bacteriol., 165, 710-714.
[Seemann 1997] Seemann, J.E.; Schulz, G.E. Structure and mechanism of L-fucose isomerase from Escherichia coli (1997), J. Mol. Biol., 273, 256-268.
[LeBlanc D.J.; Mortlock 1971] LeBlanc D.J.; Mortlock, R.P. Metabolism of D-arabinose: a new pathway in Escherichia coli (1971), J. Bacteriol., 106, 90-96.
[Lu 1989] Lu, Z.; Lin, E.C.C. The nucleotide sequence of Escherichia coli genes for L-fucose dissimilation (1989), Nucleic Acids Res., 17, 4883-4884.
[Chen 1987] Chen, Y.M.; Zhu, Y.; Lin, E.C.C. The organization of the fuc regulon specifying L-fucose dissimilation in Escherichia coli K12 as determined by gene cloning (1987), Mol. Gen. Genet., 210, 331-337.
[Martin 1976] Martin, E.J.St.; Mortlock, R.P. Natural and altered induction of the L-fuccose catabolic enzymes in Klebsiella aerogenes (1976), J. Bacteriol., 127, 91-97.
[Menavuvu 2006] Menavuvu, B.T.; Poonperm, W.; Takeda, K.; Morimoto, K.; Granstroem, T.B.; Takada, G.; Izumori, K. Novel substrate specificity of D-arabinose isomerase from Klebsiella pneumoniae and its application to production of D-altrose from D-psicose (2006), J. Biosci. Bioeng., 102, 436-441.
[Takeda 2008] Takeda, K.; Yoshida, H.; Takada, G.; Izumori, K.; Kamitori, S. Overexpression, purification, crystallization and preliminary X-ray crystal analysis of Bacillus pallidus D-arabinose isomerase (2008), Acta Crystallogr. Sect. F, 64, 945-948.
[Takeda 2010] Takeda, K.; Yoshida, H.; Izumori, K.; Kamitori, S. X-ray structures of Bacillus pallidus D-arabinose isomerase and its complex with L-fucitol (2010), Biochim. Biophys. Acta, 1804, 1359-1368.
[Ju 2010] Ju, Y.H.; Oh, D.K. Characterization of a recombinant L-fucose isomerase from Caldicellulosiruptor saccharolyticus that isomerizes L-fucose, D-arabinose, D-altrose, and L-galactose (2010), Biotechnol. Lett., 32, 299-304.